Ortholog: ribonucrease Y
KEGG ortholog K18682
Symbol: rny
EC: 3.1.-.-

## Pathways
* RNA degradation (map03018)

## Functional classification
* KEGG Orthology (KO) > Brite Hierarchies > Protein families: genetic information processing > Messenger RNA biogenesis
* Messenger RNA biogenesis > Prokaryotic type > Bacterial mRNA degradation factors > RNA degradosome components > Ribonucreases

## Genes in model organisms
* Bacillus subtilis subsp. subtilis 168: ymdA

## Cross-references
* COG: COG1418

## References
* Commichau FM et al. Novel activities of glycolytic enzymes in Bacillus subtilis: interactions with essential proteins involved in mRNA processing. Mol Cell Proteomics 8:1350-60 (2009) doi:10.1074/mcp.M800546-MCP200
